Organism: Staphylococcus aureus (strain COL)

Sub-pathway: carbamoyl phosphate from L-arginine
Step 1 of 2: Arginine deiminase, gene arcA (SACOL2657), UniProt Q5HCR2, EC 3.5.3.6
  L-arginine + H2O = L-citrulline + NH4(+) [RHEA:19597]
  Location: Cytoplasm
  Evidence for the pathway: by sequence model
Step 2 of 2: Ornithine carbamoyltransferase, catabolic, gene arcB (SACOL2656), UniProt Q5HCR3, EC 2.1.3.3
  carbamoyl phosphate + L-ornithine = L-citrulline + phosphate + H(+) [RHEA:19513]
  Location: Cytoplasm

Pathway: L-arginine degradation via ADI pathway (amino-acid degradation) in Staphylococcus aureus (strain COL).
